Curated chemical-gene interactions, Comparative Toxicogenomics Database
Organism: Mus musculus

Interactions in context:
- the compound inhibits the reaction [Oxazolone results in increased expression of IFNG protein] (PMID 18670081)
- the compound inhibits the reaction [Tetradecanoylphorbol Acetate results in increased activity of MPO protein] (PMID 18670081)
- the compound inhibits the reaction [Tetradecanoylphorbol Acetate results in increased expression of TNF protein] (PMID 18670081)

Effects on cell and tissue processes:
- the compound inhibits the reaction [Tetradecanoylphorbol Acetate results in increased positive regulation of neutrophil chemotaxis], in Ear, Neutrophils (PMID 18670081)
- the compound inhibits the reaction [TAC1 protein results in increased sensory perception of pain], in Hindlimb (PMID 16636964)
- Glyburide inhibits the reaction [the compound inhibits the reaction [TAC1 protein results in increased sensory perception of pain]], in Hindlimb (PMID 16636964)
- Theophylline inhibits the reaction [the compound inhibits the reaction [TAC1 protein results in increased sensory perception of pain]], in Hindlimb (PMID 16636964)

Compound: 12-acetoxyhawtriwaic acid lactone (MeSH C513234)
